Relations of Homo sapiens GALC in KEGG, through Pathway Commons
These relations were computed from reaction records, so a cited paper may support only one of the underlying steps.

GALC catalyses a step that follows the step catalysed by ENTPD3; EXTL3; GBGT1; GCNT3; GCNT4; GYS2; PLOD3; PNPT1.
GALC catalyses a step that precedes the step catalysed by AK3; ENTPD3; ENTPD5; EXTL3; GBGT1; GCNT3; GCNT4; PLOD3; PNPT1.